Organism: Shewanella frigidimarina (strain NCIMB 400)

Sub-pathway: 3-deoxy-D-manno-octulosonate from D-ribulose 5-phosphate
Step 2 of 3: 2-dehydro-3-deoxyphosphooctonate aldolase, gene kdsA (Sfri_0728), UniProt Q087H9, EC 2.5.1.55
  D-arabinose 5-phosphate + phosphoenolpyruvate + H2O = 3-deoxy-alpha-D-manno-2-octulosonate-8-phosphate + phosphate [RHEA:14053]
  Location: Cytoplasm
  Evidence for the pathway: by sequence model

Pathway: 3-deoxy-D-manno-octulosonate biosynthesis (carbohydrate biosynthesis) in Shewanella frigidimarina (strain NCIMB 400).
